EC 3.2.1.4: cellulase (BRENDA) (part 14 of 49)
Reaction: endohydrolysis of (1->4)-beta-D-glucosidic linkages in cellulose, lichenin and cereal beta-D-glucans

Metals and ions (continued):
- Co2+ (activates 2fold at 1 mM); Aspergillus glaucus [Li 2018a]
- Co2+ (activates 38% at 2 mM, inhibits 20% at 10 mM); Thermochaetoides thermophila [Li 2018b]
- Co2+ (activates at 1-5 mM); Thermochaetoides thermophila [Hua 2018]
- Co2+ (activates at 5-10 mM); uncultured bacterium [Khalili Ghadikolaei 2018]
- Co2+ (activates slightly); uncultured bacterium [Zhao 2018]
- Co2+ (enhances activity); Trichoderma longibrachiatum [Saad 2004]
- Co2+ (increases activity by 139.5%); Bacillus subtilis [Au 1987]
- Co2+ (stimulation); Aspergillus niger [Rawat 2015]
- CoCl2 (0.5 mM, 210% of initial activity); uncultured bacterium [Leis 2015]
- CoCl2 (0.5 mM, activity is enhanced by 44%); Mucor circinelloides [Saha 2004]
- CoCl2 (1 mM, 420% of initial activity); Artemia salina [Zin 2014]
- CoCl2 (stimulation to 137% of control); uncultured microorganism [Feng 2007]
- Cr3+ (76.7% relative activity); Phialophora sp. CGMCC 3328 [Zhao 2012]
- Cr3+ (84.1% relative activity); Phialophora sp. CGMCC 3328 [Zhao 2012]
- CrCl3 (stimulation to 119% of control); uncultured microorganism [Feng 2007]
- Cu2+ (116.1% relative activity); Phialophora sp. CGMCC 3328 [Zhao 2012]
- Cu2+ (118% relative activity); Phialophora sp. CGMCC 3328 [Zhao 2012]
- Cu2+ (15% activation at 5 mM); Aspergillus tubingensis [Prajapati 2018]
- Cu2+ (5 mM, 1.6fold activation of activity with carboxymethyl cellulose, 16.4% inhibition of xylanase activity, fusion enzyme (EG-M-Xyn) of endoglucanase (cellulase) from Teleogryllus emma and xylanase from Thermomyces lanuginosus); Teleogryllus emma [Chen 2018b]
- Cu2+ (activates); Streptomyces albaduncus, uncultured bacterium [Harchand 1997, Zhao 2018]
- Cu2+ (activates 1.5fold at 1 mM); Aspergillus glaucus [Li 2018a]
- CuCl2 (1 mM, 236% of initial activity); Artemia salina [Zin 2014]
- Fe2+; uncultured microorganism [Cheng 2016]
- Fe2+ (0.75 mM, 1.4fold stimulation); Trichoderma atroviride [Huang 2017]
- Fe2+ (1 mM, significant increase of enzyme activity); Bacillus subtilis [Ma 2020]
- Fe2+ (5 mM, 1.5fold stimulation); Thermosipho sp. LD-2008 [Dipasquale 2014]
- Fe2+ (5 mM, 113% of initial activity); Bacillus vallismortis [Gaur 2015]
- Fe2+ (5 mM, 2.9fold activation of activity with carboxymethyl cellulose, 6.7% inhibition of xylanase activity, fusion enzyme (EG-M-Xyn) of endoglucanase (cellulase) from Teleogryllus emma and xylanase from Thermomyces lanuginosus); Teleogryllus emma [Chen 2018b]
- Fe2+ (5 mM, 205% of initial activity); Fusarium oxysporum [Olajuyigbe 2016]
- Fe2+ (enhances activity); Trichoderma longibrachiatum [Saad 2004]
- Fe3+ (114.3% relative activity); Phialophora sp. CGMCC 3328 [Zhao 2012]
- Fe3+ (2 mM, 115% of initial activity); Citrobacter farmeri [Bai 2016]
- Fe3+ (5 mM, 1.1fold activation of activity with carboxymethyl cellulose, 9.1% inhibition of xylanase activity, fusion enzyme (EG-M-Xyn) of endoglucanase (cellulase) from Teleogryllus emma and xylanase from Thermomyces lanuginosus); Teleogryllus emma [Chen 2018b]
- Fe3+ (5 mM, 132% of initial activity); Aspergillus fischeri [Liu 2015]
- Fe3+ (5 mM, 15% activation); Catharanthus roseus [Sanwal 1999]
- Fe3+ (87.5% relative activity); Phialophora sp. CGMCC 3328 [Zhao 2012]
- K+ (10 mM, 110% of initial activity); Thermochaetoides thermophila [Li 2003b]
- K+ (2 mM, more than 150% of initial activity); Paenibacillus sp. X4 [Lee 2018]
- K+ (32.8% activation at 10 mM); Volvariella volvacea [Li 2018c]
- K+ (5 mM, 1.3fold activation of activity with carboxymethyl cellulose, 13% inhibition of xylanase activity, fusion enzyme (EG-M-Xyn) of endoglucanase (cellulase) from Teleogryllus emma and xylanase from Thermomyces lanuginosus); Teleogryllus emma [Chen 2018b]
- K+ (5 mM, 137% of initial activity); Rasamsonia emersonii [Wang 2014]
- K+ (86.2% relative activity); Phialophora sp. CGMCC 3328 [Zhao 2012]
- K+ (96.1% relative activity); Phialophora sp. CGMCC 3328 [Zhao 2012]
- K+ (activates); Lysinibacillus sphaericus [Singh 2004]
- K+ (enhances activity); Thermochaetoides thermophila, Thermothelomyces thermophilus [Li 2003a, Roy 1990]
- KCl (0.8 M, 4.23fold activation); Salipaludibacillus agaradhaerens [Hirasawa 2006]
- KCl (25 mM, activation); Bacillus sp. (in: Bacteria) [Fukumori 1985]
- KCl (5 mM, 15% stimulation); Catharanthus roseus [Sanwal 1999]
- KCl (500 mM, 75% increase in activity); uncultured bacterium [Leis 2015]
- KCl (enzyme activity increases approximately tenfold with 2.5 M NaCl or 3 M KCl); Bacillus sp. (in: Bacteria) [Zhang 2012]
- KCl (slight activation); Ruminiclostridium josui [Fujino 1989]
- Li+ (5 mM, 150% of initial activity); Rasamsonia emersonii [Wang 2014]
- Li+ (5.2% activation at 10 mM); Volvariella volvacea [Li 2018c]
- Li+ (84.6% relative activity); Phialophora sp. CGMCC 3328 [Zhao 2012]
- Li+ (97% relative activity); Phialophora sp. CGMCC 3328 [Zhao 2012]
- LiCl (0.05 M, 1.9fold activation); Salipaludibacillus agaradhaerens [Hirasawa 2006]
- LiCl (5 mM, 112% of initial activity activity); Bacillus sp. (in: Bacteria) [Zhang 2012]
- Manganese (5 mM, 1.8fold stimulation); Mycothermus thermophilus [Meleiro 2017]
- Mg2+; Acetivibrio thermocellus, Acetivibrio cellulolyticus, Trichoderma atroviride [Robson 1989, Huang 2017]
- Mg2+ (1 mM, 1.3fold activation); Lysobacter sp. [Ogura 2006]
- Mg2+ (10-30 mM, stimulates); Pseudomonas fluorescens [Bakare 2005]
- Mg2+ (108.5% relative activity); Phialophora sp. CGMCC 3328 [Zhao 2012]
- Mg2+ (2 mM, 1.48fold activation); Salipaludibacillus agaradhaerens [Hirasawa 2006]
- Mg2+ (5 mM, 1.5fold stimulation); Haloarcula sp. [Li 2013a]
- Mg2+ (5 mM, 146% of initial activity); Bacillus vallismortis [Gaur 2015]
- Mg2+ (5 mM, 2.3fold activation of activity with carboxymethyl cellulose, 6.5% inhibition of xylanase activity, fusion enzyme (EG-M-Xyn) of endoglucanase (cellulase) from Teleogryllus emma and xylanase from Thermomyces lanuginosus); Teleogryllus emma [Chen 2018b]
- Mg2+ (5.1% activation at 10 mM); Volvariella volvacea [Li 2018c]
- Mg2+ (99.8% relative activity); Phialophora sp. CGMCC 3328 [Zhao 2012]
- Mg2+ (MgCl2 or CaCl2 required); Fibrobacter succinogenes [Forano 1994]
- Mg2+ (activates); uncultured rumen bacterium, Amphobotrys ricini [Bao 2011, Silva 2018]
- Mg2+ (activates 31% at 5 mM); uncultured bacterium [Schroeder 2018]
- Mg2+ (activates about 30% at 1 mM); Aspergillus glaucus [Li 2018a]
- Mg2+ (slightly activating); Marinobacter sp. [Shanmughapriya 2009]
- Mg2+ (stimulates); Thermomyces lanuginosus, Niallia circulans, Acetivibrio thermocellus [Olutiola 1982, Kim 1995, Romaniec 1992]
- Mg2+ (stimulates activity of endoglucanase E1); Thermobifida fusca [Robson 1989]
- Mg2+ (stimulates hydrolysis of avicel and carboxymethylcellulose); Bacillus cellulyticus K-12 [Lee 1999]
- Mg2+ (strong stimulation of cellulose-solubilizing activity, no effect on carboxymethylcellulase activity); Acetivibrio cellulolyticus [MacKenzie 1982]
- Mg2+ activates the truncated enzyme mutant CtLic26A-Cel5 about 2fold; Acetivibrio thermocellus [Ahmed 2009]
- MgCl2 (1 mM, 138% of initial activity); Artemia salina [Zin 2014]
- MgCl2 (5 mM, activity is enhanced by 27%); Mucor circinelloides [Saha 2004]
- Mn2+; Trichoderma atroviride, uncultured microorganism [Huang 2017, Cheng 2016]
- Mn2+ (0 mM, 177% of initial activity); Phanerodontia chrysosporium [Huy 2016a]
- Mn2+ (1 mM, 1.3fold activation); unidentified microorganism [Voget 2006]
- Mn2+ (177% of initial activity in presence of Mn2+); Phanerodontia chrysosporium [Huy 2016b]
- Mn2+ (20 mM, 177% of initial activity); Phanerodontia chrysosporium [Huy 2016a]
- Mn2+ (25.8% activation at 10 mM); Volvariella volvacea [Li 2018c]
- Mn2+ (30% activation at 5 mM); Aspergillus tubingensis [Prajapati 2018]
- Mn2+ (5 mM, 1.4fold activation, substrate: xylan); Thermochaetoides thermophila [Hua 2018]
- Mn2+ (5 mM, 1.7fold activation, substrate: carboxymethyl cellulose); Thermochaetoides thermophila [Hua 2018]
- Mn2+ (5 mM, 168% of initial activity); Fusarium oxysporum [Olajuyigbe 2016]
- Mn2+ (5 mM, 2.4fold stimulation); Thermosipho sp. LD-2008 [Dipasquale 2014]
- Mn2+ (5 mM, 6.6fold activation of activity with carboxymethyl cellulose, 1.6fold activation of xylanase activity, fusion enzyme (EG-M-Xyn) of endoglucanase (cellulase) from Teleogryllus emma and xylanase from Thermomyces lanuginosus); Teleogryllus emma [Chen 2018b]
- Mn2+ (activates); Streptomyces albaduncus, Amphobotrys ricini, uncultured bacterium, Thermochaetoides thermophila [Harchand 1997, Silva 2018, Zhao 2018, Li 2018b]
- Mn2+ (activates about 20% at 1 mM); Aspergillus glaucus [Li 2018a]
- Mn2+ (activates at 1-5 mM); Thermochaetoides thermophila [Hua 2018]
- Mn2+ (activates at 5-10 mM); uncultured bacterium [Khalili Ghadikolaei 2018]
- Mn2+ (enhances activity); Trichoderma longibrachiatum [Saad 2004]
- Mn2+ (enzyme binding structure, overview); Acetivibrio thermocellus [Urresti 2018]
- Mn2+ (strong stimulation of cellulose-solubilizing activity, no effect on carboxymethylcellulase activity); Acetivibrio cellulolyticus [MacKenzie 1982]
- Mn2+ (the removal of metals results into complete loss of enzymatic activity and is completely recovered in the presence of 1 mM Mn2+. 12fold activation at 1.5 mM Mn2+); Gymnascella citrina [Jabbar 2008]
- MnCl2 (1 mM, 188% of initial activity); Artemia salina [Zin 2014]
- MnCl2 (1-2 mM, 188% of initial activity); uncultured bacterium [Leis 2015]
- Na+ (10 mM, 119% of initial activity); Thermochaetoides thermophila [Li 2003b]
- Na+ (10-30 mM, stimulates); Pseudomonas fluorescens [Bakare 2005]
- Na+ (2 mM, more than 150% of initial activity); Paenibacillus sp. X4 [Lee 2018]
- Na+ (5 mM, 1.3fold activation of activity with carboxymethyl cellulose, 6% inhibition of xylanase activity, fusion enzyme (EG-M-Xyn) of endoglucanase (cellulase) from Teleogryllus emma and xylanase from Thermomyces lanuginosus); Teleogryllus emma [Chen 2018b]
- Na+ (5 mM, 128% of initial activity); Bacillus vallismortis [Gaur 2015]
- Na+ (5 mM, 130% of initial activity); Bacillus subtilis [Rawat 2012]
- Na+ (97.6% relative activity); Phialophora sp. CGMCC 3328 [Zhao 2012]
- Na+ (99.4% relative activity); Phialophora sp. CGMCC 3328 [Zhao 2012]
- Na+ (activates); Lysinibacillus sphaericus, Amphobotrys ricini [Singh 2004, Silva 2018]
- Na+ (activates at 5 mM, not at 10 mM); uncultured bacterium [Khalili Ghadikolaei 2018]
- Na+ (enhances activity); Thermochaetoides thermophila, Thermothelomyces thermophilus [Li 2003a, Roy 1990]
- Na+ activates the truncated enzyme mutant CtLic26A-Cel5 about 2fold; Acetivibrio thermocellus [Ahmed 2009]
- Na2SO4 (0.5 M, 4.43fold activation); Salipaludibacillus agaradhaerens [Hirasawa 2006]
- NaBr (0.5 M, 3.84fold activation); Salipaludibacillus agaradhaerens [Hirasawa 2006]
- NaCl (100% activation at 2.5 M); Marinobacter sp. [Shanmughapriya 2009]
- NaCl (25 mM, activation); Bacillus sp. (in: Bacteria) [Fukumori 1985]
- NaCl (49.5% residual activity in the presence of 2.4 M NaCl); Saccharolobus solfataricus [Klose 2012]
- NaCl (5 mM, 15% stimulation); Catharanthus roseus [Sanwal 1999]
- NaCl (500 mM, 75% increase in activity); uncultured bacterium [Leis 2015]
- NaCl (enzyme NMgh45 retains 88% activity in 4 M NaCl after 24 h); uncultured bacterium [Zhao 2018]
- NaCl (enzyme activity increases approximately tenfold with 2.5 M NaCl or 3 M KCl); Bacillus sp. (in: Bacteria) [Zhang 2012]
- NaCl (more than 60% activity is retained after incubation with 0-25% NaCl for 48 h); Gracilibacillus sp. [Yu 2015]
- NaCl (no activity in absence of NaCl, optimal activity of crude enzyme at 20% NaCl); Haloarcula sp. [Li 2013b]
- NaCl (optimal activity at 17.5% NaCl); Haloarcula sp. [Li 2013a]
- NaCl (the endoglucanase revealed a halotolerant profile since its activity increased proportionally to an increase in NaCl concentration. The maximum activity is reached at 2 M NaCl with a 75% increase in activity); Amphobotrys ricini [Silva 2018]
- NaCl (the enzyme activity increass around 4fold by the addition of 0.2-2.0 M NaCl in 0.1 M glycine-NaOH buffer (pH 9.0)); Salipaludibacillus agaradhaerens [Hirasawa 2006]
- NaCl (the enzyme shows higher activity at NaCl concentrations from 1.0 to 4.0 M); Aspergillus glaucus [Li 2018a]
- NaCl (the purified Bc22Cel shows a considerable halophilic property, being able to maintain more than 70% of residual activity when pre-incubated with 1.5 M NaCl for 1 h); Bacillus sp. SR22 [Dos Santos 2018]
- NaNO3 (0.5 M, 4fold activation); Salipaludibacillus agaradhaerens [Hirasawa 2006]
- Ni2+ (100.8% relative activity); Phialophora sp. CGMCC 3328 [Zhao 2012]
- Ni2+ (107.1% relative activity); Phialophora sp. CGMCC 3328 [Zhao 2012]
- Ni2+ (5 mM, 121% of initial activity); Bacillus vallismortis [Gaur 2015]
- Ni2+ (activates); uncultured rumen bacterium [Bao 2011]
- Ni2+ (activates about 20% at 1 mM); Aspergillus glaucus [Li 2018a]
- Ni2+ (activates slightly); uncultured bacterium [Zhao 2018]
- Ni2+ activates the truncated enzyme mutant CtLic26A-Cel5 about 2fold; Acetivibrio thermocellus [Ahmed 2009]
- Sr2+ (2 mM, 1.45fold activation); Salipaludibacillus agaradhaerens [Hirasawa 2006]
- Sr2+ (activates); Thermochaetoides thermophila [Li 2018b]
- Zn2+ (1 mM, 1.3fold activation); Lysobacter sp. [Ogura 2006]
- Zn2+ (10.0% activation at 10 mM); Volvariella volvacea [Li 2018c]
- Zn2+ (110% relative activity); Phialophora sp. CGMCC 3328 [Zhao 2012]
- Zn2+ (5 mM, 1.7fold activation of activity with carboxymethyl cellulose, no effect on xylanase activity, fusion enzyme (EG-M-Xyn) of endoglucanase (cellulase) from Teleogryllus emma and xylanase from Thermomyces lanuginosus); Teleogryllus emma [Chen 2018b]
- Zn2+ (5 mM, 142% of initial activity); Rasamsonia emersonii [Wang 2014]
- Zn2+ (99.9% relative activity); Phialophora sp. CGMCC 3328 [Zhao 2012]
- Zn2+ (activates); Amphobotrys ricini, uncultured bacterium, Thermochaetoides thermophila [Silva 2018, Zhao 2018, Li 2018b]
- Zn2+ (activates about 25% at 1 mM); Aspergillus glaucus [Li 2018a]
- Zn2+ (activates at 1 mM, slight inhibition at 5 mM); Thermochaetoides thermophila [Hua 2018]
- Zn2+ (highly activating); Marinobacter sp. [Shanmughapriya 2009]
- Zn2+ (zinc ions tightly bound between the two catalytic glutamate residues, which present an obstacle for the entrance of ligand in the active site); Pyrococcus horikoshii [Kim 2011a]
- ZnCl2 (2 mM, slight activation, cellulase I); Fusarium verticillioides [Matsumoto 1974]
- ZnCl2 (slight activation); Ruminiclostridium josui [Fujino 1989]

Activators (+):
- 2,3-di-O-methylated regions in 2,3-di-O-methylated cellulose, having a trace amount of unsubstituted glucose units activates the scission of glucose in the same molecular chain; Trichoderma viride [Nojiri 1990]
- no effect by DTT and EDTA at 10 mM; Rhodococcus sp. [Zeng 2018]
- no or poor effect by 5 mM of SDS, DTT, and EDTA; uncultured archaeon [Suleiman 2019]
- pretreatment of cellulose with ionic liquids such as 1-butyl-3-methylimidazolium chloride, 1-methylimidazolium chloride, and tris-(2-hydroxyethyl)-methylammonium methylsulfate results in more rapid conversion to glucose than hydrolysis with cellulose that is not pretreated; Aspergillus niger [Bose 2011]
- when tested in seawater, the enzyme shows 500% increased activity compared to its 100% activity at 600 mM NaCl; Artemia salina [Zin 2014]
- 2-mercaptoethanol; uncultured bacterium [Zhao 2018]
- 2-mercaptoethanol (0.1%, 179% of initial activity); Bacillus vallismortis [Gaur 2015]
- 2-mercaptoethanol (1 mM, 242% of initial activity); Mycothermus thermophilus [Silva 2013]
- 2-mercaptoethanol (10 mM, 1.8fold stimulation); Mycothermus thermophilus [Meleiro 2017]
- 2-mercaptoethanol (118.4% relative activity); Phialophora sp. CGMCC 3328 [Zhao 2012]
- 2-mercaptoethanol (129.7% relative activity); Phialophora sp. CGMCC 3328 [Zhao 2012]
- 2-mercaptoethanol (24.7% activation at 5 mM); uncultured archaeon [Suleiman 2019]
- 2-mercaptoethanol (40% activation at 5 mM); Aspergillus tubingensis [Prajapati 2018]
- 2-mercaptoethanol (5 mM, 174% of initial activity); Rasamsonia emersonii [Wang 2014]
- 2-mercaptoethanol (slight activation); Ruminococcus albus [Watanabe 1992]
- acetone (5%, 4.3fold activation of activity with carboxymethyl cellulose, slight activation of xylanase activity (to 104.6% of control), fusion enzyme (EG-M-Xyn) of endoglucanase (cellulase) from Teleogryllus emma and xylanase from Thermomyces lanuginosus); Teleogryllus emma [Chen 2018b]
- alpha-cyclodextrin (10 mM, activity is enhanced by 23%); Mucor circinelloides [Saha 2004]
- arabitol (50 mM, stimulates); Bacillus subtilis [Au 1987]
- ascorbic acid (2 mM, slight activation, cellulase I); Fusarium verticillioides [Matsumoto 1974]
- Benzene (enhances enzyme activity); Haloarcula sp. [Li 2013a]
- beta-glucosidase (addition of beta-glucosidase, to avoid the well-known inhibition of cellulase by cellobiose, markedly accelerates cellulose hydrolysis up to a ratio of activity units (beta-glucosidase/cellulase) of 20); Trichoderma reesei [Bommarius 2008]
- butanol (5%, 1.1fold activation of activity with carboxymethyl cellulose, 73% inhibition of xylanase activity, fusion enzyme (EG-M-Xyn) of endoglucanase (cellulase) from Teleogryllus emma and xylanase from Thermomyces lanuginosus); Teleogryllus emma [Chen 2018b]
- butanol (butanol-tolerant endoglucanase, enzyme activity is 1.18fold increased in 5% butanol solution compared to butanol-free solution. Melting point temperature is 2.5°C higher in 5% butanol solution (50°C) than in butanol-free solution (47.5°C). At 45-60°C, the Gbbs-free energy change, DELTAG, is higher in 5% butanol solution than that in butanol-free solution); Rhodococcus sp. [Zeng 2018]
- Ca2+ (40% enhanced activity); Bacillus sp. (in: Bacteria) [Saleem 2008]
- Ca2+ (mild activation); Stachybotrys chartarum [You 2016]
- Ca2+ (presence of Ca2+ increases the catalytic efficiency up to 40 % and remarkably raises the stability of the wild-type compared to the deletion mutant lacking the IgG-like domain); Alicyclobacillus acidocaldarius [Younesi 2016]
- cellobiose (0.29 mM, stimulation); Trichoderma koningii [Wood 1978]
- cellobiose (stimulates endoglucanase Cel 12A); Trichoderma reesei [Gruno 2004]
- CH3COONa (1.6 M, 4.45fold activation); Salipaludibacillus agaradhaerens [Hirasawa 2006]
- Co2+ (20.6% activation at 1 mM); Pseudoalteromonas sp. DY3 [Basit 2018]
- Cs+ (50 mM, 110% of initial activtiy); Aspergillus terreus [Segato 2017]
- Cu2+ (5 mM, 136% of initial activity); Paenibacillus sp. Y2 [Lee 2017]
- cysteine (1 mM, 174% of initial activity); Mycothermus thermophilus [Silva 2013]
- cysteine (10 mM, 1.6fold stimulation); Mycothermus thermophilus [Meleiro 2017]
- cysteine (stimulates); Thermomyces lanuginosus [Olutiola 1982]
- Cysteine hydrochloride (slight activation); Ruminiclostridium josui, Ruminococcus albus [Fujino 1989, Watanabe 1992]
- Cysteine hydrochloride (strong stimulation); Populus x canadensis [Ohmiya 1995]
- Dimethylsulfoxide (above 5-15% v/v); unidentified microorganism [Voget 2006]

References:
[Forano 1994] Forano, E.; Broussolle, V.; Gaudet, G.; Bryant, J.A. Molecular cloning, expression, and characterization of a new endoglucanase gene from Fibrobacter succinogenes S85 (1994), Curr. Microbiol., 28, 7-14.
[Robson 1989] Robson, L.M.; Chambliss, G.H. Cellulases of bacterial origin (1989), Enzyme Microb. Technol., 11, 626-644.
[Fujino 1989] Fujino, T.; Sukhumavasi, J.; Sasaki, T.; Ohmiya, K.; Shimizu, S. Purification and properties of an endo-1,4-beta-glucanase from Clostridium josui (1989), J. Bacteriol., 171, 4076-4079.
[Au 1987] Au, K.S.; Chan, K.Y. Purification and properties of the endo-1,4-beta-glucanase from Bacillus subtilis (1987), J. Gen. Microbiol., 133, 2155-2162.
[Fukumori 1985] Fukumori, F.; Kudo, T.; Horikoshi, K. Purification and properties of a cellulase from alkalophilic Bacillus sp. No. 1139 (1985), J. Gen. Microbiol., 131, 3339-3345.
[Nojiri 1990] Nojiri, M.; Kondo, T. Application of regiosselectivity substituted methylcellulose to characterize the reaction mechanism of cellulase (1990), Macromolecules, 29, 2392-2395.
[Olutiola 1982] Olutiola, P.O. Characterization of cellulase from Humicola lanuginosa (1982), Experientia, 38, 1332-1333.
[MacKenzie 1982] MacKenzie, C.R.; Bilous, D. Location and kinetic properties of the cellulase system of Acetivibrio cellulolyticus (1982), Can. J. Microbiol., 28, 1158-1164.
[Wood 1978] Wood, T.M.; McCrae, S.I. The cellulase of Trichoderma koningii. Purification and properties of some endoglucanase components with special reference to their action on cellulose when acting alone and in synergism with the cellobiohydrolase (1978), Biochem. J., 171, 61-72.
[Matsumoto 1974] Matsumoto, K.; Endo, Y.; Tamiya, N.; Kano, M.; Miyauchi, K.; Abe, J. Studies on cellulase produced by the phytopathogens. Purification and enzymatic properties of cellulase of Fusarium moniliforme (1974), J. Biochem., 76, 563-572.
[Harchand 1997] Harchand, R.K.; Singh, S. Characterization of cellulase complex of Streptomyces albaduncus (1997), Basic Microbiol., 37, 93-103.
[Lee 1999] Lee, T.K.; Kim, C.H. Molecular cloning and expression of an endo-beta-1,4-D-glucanase I (avicelase I) gene from Bacillus cellulolyticus K-12 and characterization of the recombinant enzyme (1999), Appl. Biochem. Biotechnol., 80, 121-125.
[Watanabe 1992] Watanabe, Y.; Moriyama, R.; Matsuda, T.; Shimizu, S.; Ohmiya, K. Purification and properties of the endo-1,4-beta-glucanase III from Ruminococcus albus (1992), J. Ferment. Bioeng., 73, 54-57.
[Kim 1995] Kim, C.H. Characterization and substrate specificity of an endo-beta-1,4-D-glucanase I (avicelase I) from an extracellular multienzyme complex of Bacillus circulans (1995), Appl. Environ. Microbiol., 61, 959-965.
[Ohmiya 1995] Ohmiya, Y.; Takeda, T.; Nakamura, S.; Sakai, F.; Hayashi, T. Purification and properties of a wall-bound endo-1,4-beta-glucanase from suspension-cultured poplar cells (1995), Plant Cell Physiol., 36, 607-614.
[Sanwal 1999] Sanwal, S.G.G. Purification and characterization of a cellulase from Catharanthus roseus stems (1999), Phytochemistry, 52, 7-13.
[Romaniec 1992] Romaniec, M.P.M.; Fauth, U.; Kobayashi, T.; Huskisson, N.S.; Barker, P.J.; Demain, A.L. Purification and characterization of a new endoglucanase from Clostridium thermocellum (1992), Biochem. J., 283, 69-73.
[Li 2003a] Li, D.C.; Lu, M.; Li, Y.L.; Lu, J. Purification and characterization of an endocellulase from the thermophilic fungus Chaetomium thermophilum CT2 (2003), Enzyme Microb. Technol., 33, 932-937.
[Singh 2004] Singh, J.; Batra, N.; Sobti, R.C. Purification and characterisation of alkaline cellulase produced by a novel isolate, Bacillus sphaericus JS1 (2004), J. Ind. Microbiol. Biotechnol., 31, 51-56.
[Bakare 2005] Bakare, M.K.; Adewale, I.O.; Ajayi, A.; Shonukan, O.O. Purification and characterization of cellulase from the wild-type and two improved mutants of Pseudomonas fluorescens (2005), Afr. J. Biotechnol., 4, 898-904.
[Gruno 2004] Gruno, M.; Vaeljamaee, P.; Pettersson, G.; Johansson, G. Inhibition of the Trichoderma reesei cellulases by cellobiose is strongly dependent on the nature of the substrate (2004), Biotechnol. Bioeng., 86, 503-511.
[Saad 2004] Saad, R.R.; Fawzi, E.M. Purification and some properties of an extracellular 1,4-beta-endoglucanase from Trichoderma longibrachiatum (2004), New Egypt. J. Microbiol., 8, 1-9.
[Saha 2004] Saha, B.C. Production, purification and properties of endoglucanase from a newly isolated strain of Mucor circinelloides (2004), Proc. Biochem., 39, 1871-1876.
[Hirasawa 2006] Hirasawa, K.; Uchimura, K.; Kashiwa, M.; Grant, W.D.; Ito, S.; Kobayashi, T.; Horikoshi, K. Salt-activated endoglucanase of a strain of alkaliphilic Bacillus agaradhaerens (2006), Antonie van Leeuwenhoek, 89, 211-219.
[Feng 2007] Feng, Y.; Duan, C.J.; Pang, H.; Mo, X.C.; Wu, C.F.; Yu, Y.; Hu, Y.L.; Wei, J.; Tang, J.L.; Feng, J.X. Cloning and identification of novel cellulase genes from uncultured microorganisms in rabbit cecum and characterization of the expressed cellulases (2007), Appl. Microbiol. Biotechnol., 75, 319-328.
[Ogura 2006] Ogura, J.; Toyoda, A.; Kurosawa, T.; Chong, A.L.; Chohnan, S.; Masaki, T. Purification, characterization, and gene analysis of cellulase (Cel8A) from Lysobacter sp. IB-9374 (2006), Biosci. Biotechnol. Biochem., 70, 2420-2428.
[Voget 2006] Voget, S.; Steele, H.L.; Streit, W.R. Characterization of a metagenome-derived halotolerant cellulase (2006), J. Biotechnol., 126, 26-36.
[Jabbar 2008] Jabbar, A.; Rashid, M.H.; Javed, M.R.; Perveen, R.; Malana, M.A. Kinetics and thermodynamics of a novel endoglucanase (CMCase) from Gymnoascella citrina produced under solid-state condition (2008), J. Ind. Microbiol. Biotechnol., 35, 515-524.
[Bommarius 2008] Bommarius, A.S.; Katona, A.; Cheben, S.E.; Patel, A.S.; Ragauskas, A.J.; Knudson, K.; Pu, Y. Cellulase kinetics as a function of cellulose pretreatment (2008), Metab. Eng., 10, 370-381.
[Saleem 2008] Saleem, M.; Akhtar, M.S.; Yasmin, R.; Zahid, M.; Malik, N.N.; Afzal, M.; Rajoka, M.I. Production, purification and characterization of beta-1,4-endoglucanase from a novel bacterial strain CTP-09 of a Bacillus sp (2008), Protein Pept. Lett., 15, 402-410.
[Shanmughapriya 2009] Shanmughapriya, S.; Kiran, G.S.; Selvin, J.; Thomas, T.A.; Rani, C. Optimization, purification, and characterization of extracellular mesophilic alkaline cellulase from sponge-associated Marinobacter sp. MSI032 (2009), Appl. Biochem. Biotechnol., 162, 625-640.
[Ahmed 2009] Ahmed, S.; Deka, D.; Jawed, M.; Goyal, D.; Fontes, C.; Goyal, A. Biochemical characterization of a recombinant derivative (CtLic26A-Cel5) of a cellulosomal cellulase from Clostridium thermocellum (2009), Curr. Trends Biotechnol. Pharm., 3, 56-63.
[Bao 2011] Bao, L.; Huang, Q.; Chang, L.; Zhou, J.; Lu, H. Screening and characterization of a cellulase with endocellulase and exocellulase activity from yak rumen metagenome (2011), J. Mol. Catal. B, 73, 104-110.
[Kim 2011a] Kim, H.W.; Ishikawa, K. Functional analysis of hyperthermophilic endocellulase from Pyrococcus horikoshii by crystallographic snapshots (2011), Biochem. J., 437, 223-230.
[Bose 2011] Bose, S.; Barnes, C.A.; Petrich, J.W. Enhanced stability and activity of cellulase in an ionic liquid and the effect of pretreatment on cellulose hydrolysis (2011), Biotechnol. Bioeng., 109, 434-443.
[Klose 2012] Klose, H.; Röder, J.; Girfoglio, M.; Fischer, R.; Commandeur, U. Hyperthermophilic endoglucanase for in planta lignocellulose conversion (2012), Biotechnol. Biofuels, 5, 63.
[Li 2013a] Li, X.; Yu, H.Y. Characterization of a halostable endoglucanase with organic solvent-tolerant property from Haloarcula sp. G10 (2013), Int. J. Biol. Macromol., 62, 101-106.
[Li 2013b] Li, X.; Yu, H.Y. Halostable cellulase with organic solvent tolerance from Haloarcula sp. LLSG7 and its application in bioethanol fermentation using agricultural wastes (2013), J. Ind. Microbiol. Biotechnol., 40, 1357-1365.
[Wang 2014] Wang, K.; Luo, H.; Bai, Y.; Shi, P.; Huang, H.; Xue, X.; Yao, B. A thermophilic endo-1,4-beta-glucanase from Talaromyces emersonii CBS394.64 with broad substrate specificity and great application potentials (2014), Appl. Microbiol. Biotechnol., 98, 7051-7060.
[Zin 2014] Zin, H.W.; Park, K.H.; Choi, T.J. Purification and characterization of a carboxymethyl cellulase from Artemia salina (2014), Biochem. Biophys. Res. Commun., 443, 194-199.
[Zhang 2012] Zhang, G.; Li, S.; Xue, Y.; Mao, L.; Ma, Y. Effects of salts on activity of halophilic cellulase with glucomannanase activity isolated from alkaliphilic and halophilic Bacillus sp. BG-CS10 (2012), Extremophiles, 16, 35-43.
[Rawat 2012] Rawat, R.; Tewari, L. Purification and characterization of an acidothermophilic cellulase enzyme produced by Bacillus subtilis strain LFS3 (2012), Extremophiles, 16, 637-644.
[Dipasquale 2014] Dipasquale, L.; Romano, I.; Picariello, G.; Calandrelli, V.; Lama, L. Characterization of a native cellulase activity from an anaerobic thermophilic hydrogen-producing bacterium Thermosipho sp. strain 3 (2014), Ann. Microbiol., 64, 1493-1503.
[Rawat 2015] Rawat, R.; Kumar, S.; Chadha, B.S.; Kumar, D.; Oberoi, H.S. An acidothermophilic functionally active novel GH12 family endoglucanase from Aspergillus niger HO: purification, characterization and molecular interaction studies (2015), Antonie Van Leeuwenhoek, 107, 103-117.
[Olajuyigbe 2016] Olajuyigbe, F.; Nlekerem, C.; Ogunyewo, O. Production and characterization of highly thermostable beta-glucosidase during the biodegradation of methyl cellulose by Fusarium oxysporum (2016), Biochem. Res. Int., 2016, 3978124.
[Yu 2015] Yu, H.; Li, X. Alkali-stable cellulase from a halophilic isolate, Gracilibacillus sp. SK1 and its application in lignocellulosic saccharification for ethanol production (2015), Biomass Bioenergy, 81, 19-25.
[Gaur 2015] Gaur, R.; Tiwari, S. Isolation, production, purification and characterization of an organic-solvent-thermostable alkalophilic cellulase from Bacillus vallismortis RG-07 (2015), BMC Biotechnol., 15, 19.
[Leis 2015] Leis, B.; Heinze, S.; Angelov, A.; Pham, V.T.; Thuermer, A.; Jebbar, M.; Golyshin, P.N.; Streit, W.R.; Daniel, R.; Liebl, W. Functional screening of hydrolytic activities reveals an extremely thermostable cellulase from a deep-sea archaeon (2015), Front. Bioeng. Biotechnol., 3, 95.
[Huy 2016a] Huy, N.D.1; Nguyen, C.L.; Park, H.S.; Loc, N.H.; Choi, M.S.; Kim, D.H.; Seo, J.W.; Park, S.M. Characterization of a novel manganese dependent endoglucanase belongs in GH family 5 from Phanerochaete chrysosporium (2016), J. Biosci. Bioeng., 121, 154-159.
[Liu 2015] Liu, Y.; Dun, B.; Shi, P.; Ma, R.; Luo, H.; Bai, Y.; Xie, X.; Yao, B. A novel GH7 endo-beta-1,4-glucanase from Neosartorya fischeri P1 with good thermostability, broad substrate specificity and potential application in the brewing industry (2015), PLoS ONE, 10, e0137485.
[Roy 1990] Roy, S. K.; S. K. Dey; S. K. Raha; Chakrabarty, S.L. Purification and properties of an extracellular endoglucanase from Myceliophthora thermophila D-14 (ATCC 48104) (1990), J. Gen. Microbiol., 136, 1967-1971.
[Zhao 2012] Zhao, J.; Shi, P.; Li, Z.; Yang, P.; Luo, H., Bai, Y., Wang, Y.; Yao, B. Two neutral thermostable cellulases from Phialophora sp. G5 act synergistically in the hydrolysis of filter paper (2012), Bioresour. Technol., 121, 404-410.
[Meleiro 2017] Meleiro, L.; Carli, S.; Fonseca-Maldonado, R.; da Silva Torricillas, M.; Zimbardi, A.; Ward, R.; Jorge, J.; Furriel, R. Overexpression of a cellobiose-glucose-halotolerant endoglucanase from Scytalidium thermophilum (2017), Appl. Biochem. Biotechnol., 185, 316-333.
[Li 2003b] Li, D.; Lu, M.; Li, Y.; Lu, J. Purification and characterization of an endocellulase from the thermophilic fungus Chaetomium thermophilum CT2 (2003), Enzyme Microb. Technol., 33, 932-937 .
[Silva 2013] Silva, J.C.; Guimaraes, L.H.; Salgado, J.C.; Furriel, R.P.; Polizeli, M.L.; Rosa, J.C.; Jorge, J.A. Purification and biochemical characterization of glucose-cellobiose-tolerant cellulases from Scytalidium thermophilum (2013), Folia Microbiol. (Praha), 58, 561-568 .
[Huy 2016b] Huy, N.D.; Nguyen, C.L.; Park, H.S.; Loc, N.H.; Choi, M.S.; Kim, D.H.; Seo, J.W.; Park, S.M. Characterization of a novel manganese dependent endoglucanase belongs in GH family 5 from Phanerochaete chrysosporium (2016), J. Biosci. Bioeng., 121, 154-159 .
[Huang 2017] Huang, X.M.; Li, Q.Q.; Chen, X.L.; Fan, J.X.; Xu, X.H.; Sun, X.D.; Li, D.Y.; Zhao, H.X. Expression and characteristics of an endoglucanase from Trichoderma atroviride (TaEGII) in Saccharomyces cerevisiae (2017), Appl. Biochem. Biotechnol., 182, 1158-1170 .
[Segato 2017] Segato, F.; Dias, B.; Berto, G.L.; de Oliveira, D.M.; De Souza, F.H.M.; Citadini, A.P.; Murakami, M.T.; Damasio, A.R.L.; Squina, F.M.; Polikarpov, I. Cloning, heterologous expression and biochemical characterization of a non-specific endoglucanase family 12 from Aspergillus terreus NIH2624 (2017), Biochim. Biophys. Acta, 1865, 395-403 .
[Lee 2017] Lee, J.; Seo, G.; An, S.; Kim, H. A cold-active acidophilic endoglucanase of Paenibacillus sp. Y2 isolated from soil in an alpine region (2017), J. Appl. Biol. Chem., 60, 257-263 .
[Lee 2018] Lee, J.P.; Kim, Y.A.; Kim, S.K.; Kim, H. Characterization of a multimodular endo-beta-1,4-glucanase (Cel9K) from Paenibacillus sp. X4 with a potential additive for saccharification (2018), J. Microbiol. Biotechnol., 28, 588-596 .
[You 2016] You, S.; He, Y.; Zhu, B.; Wang, B.; Li, D.; Peng, R.; Yao, Q. Expression, purification, biochemical characterization and structural modeling of an endo-beta-1,4-glucanase from Stachybotrys chartarum in Pichia pastoris (2016), J. Pure Appl. Microbiol., 10, 1-10 .
[Younesi 2016] Younesi, F.; Pazhang, M.; Najavand, S.; Rahimizadeh, P.; Akbarian, M.; Mohammadian, M.; Khajeh, K. Deleting the Ig-like domain of Alicyclobacillus acidocaldarius endoglucanase Cel9A causes a simultaneous increase in the activity and stability (2016), Mol. Biotechnol., 58, 12-21 .
[Bai 2016] Bai, X.; Yuan, X.; Wen, A.; Li, J.; Bai, Y.; Shao, T. Cloning, expression and characterization of a cold-adapted endo-1, 4-beta-glucanase from Citrobacter farmeri A1, a symbiotic bacterium of Reticulitermes labralis (2016), PeerJ, 2016, e2679 .
[Cheng 2016] Cheng, J.; Huang, S.; Jiang, H.; Zhang, Y.; Li, L.; Wang, J.; Fan, C. Isolation and characterization of a non-specific endoglucanase from a metagenomic library of goat rumen (2016), World J. Microbiol. Biotechnol., 32, 1-8 .
[Zeng 2018] Zeng, X.; Xue, D. Increasing of activity and thermostability of cold active butanol-tolerant endoglucanase from a marine Rhodococcus sp. under high concentrations of butanol condition (2018), 3 Biotech, 8, 265 .
[Urresti 2018] Urresti, S.; Cartmell, A.; Liu, F.; Walton, P.H.; Davies, G.J. Structural studies of the unusual metal-ion site of the GH124 endoglucanase from Ruminiclostridium thermocellum (2018), Acta Crystallogr. Sect. F, 74, 496-505 .
[Suleiman 2019] Suleiman, M.; Schroeder, C.; Klippel, B.; Schaefers, C.; Krueger, A.; Antranikian, G. Extremely thermoactive archaeal endoglucanase from a shallow marine hydrothermal vent from Vulcano Island (2019), Appl. Microbiol. Biotechnol., 103, 1267-1274 .
[Prajapati 2018] Prajapati, B.P.; Kumar Suryawanshi, R.; Agrawal, S.; Ghosh, M.; Kango, N. Characterization of cellulase from Aspergillus tubingensis NKBP-55 for generation of fermentable sugars from agricultural residues (2018), Biores. Technol., 250, 733-740 .
[Silva 2018] Silva, T.P.; de Albuquerque, F.S.; Dos Santos, C.W.V.; Franco, M.; Caetano, L.C.; Pereira, H.J.V. Production, purification, characterization and application of a new halotolerant and thermostable endoglucanase of Botrytis ricini URM 5627 (2018), Biores. Technol., 270, 263-269 .
[Khalili Ghadikolaei 2018] Khalili Ghadikolaei, K.; Gharechahi, J.; Haghbeen, K.; Akbari Noghabi, K.; Hosseini Salekdeh, G.; Shahbani Zahiri, H. A cold-adapted endoglucanase from camel rumen with high catalytic activity at moderate and low temperatures an anomaly of truly cold-adapted evolution in a mesophilic environment (2018), Extremophiles, 22, 315-326 .
[Li 2018a] Li, Z.; Pei, X.; Zhang, Z.; Wei, Y.; Song, Y.; Chen, L.; Liu, S.; Zhang, S.H. The unique GH5 cellulase member in the extreme halotolerant fungus Aspergillus glaucus CCHA is an endoglucanase with multiple tolerance to salt, alkali and heat prospects for straw degradation applications (2018), Extremophiles, 22, 675-685 .
[Basit 2018] Basit, A.; Liu, J.; Miao, T.; Zheng, F.; Rahim, K.; Lou, H.; Jiang, W. Characterization of two endo-beta-1, 4-xylanases from Myceliophthora thermophila and their saccharification efficiencies, synergistic with commercial cellulase (2018), Front. Microbiol., 9, 233 .
[Chen 2018b] Chen, C.C.; Gao, G.J.; Kao, A.L.; Tsai, Z.C. Bi-functional fusion enzyme (EG-M-Xyn)EG-M-Xyn displaying endoglucanase and xylanase activities and its utility in improving lignocellulose degradation (2018), Int. J. Biol. Macromol., 111, 722-729 .
[Hua 2018] Hua, C.; Li, W.; Han, W.; Wang, Q.; Bi, P.; Han, C.; Zhu, L. Characterization of a novel thermostable GH7 endoglucanase from Chaetomium thermophilum capable of xylan hydrolysis (2018), Int. J. Biol. Macromol., 117, 342-349 .
[Zhao 2018] Zhao, J.; Guo, C.; Zhang, L.; Tian, C. Biochemical and functional characterization of a novel thermoacidophilic, heat and halo-ionic liquids tolerant endo-beta-1,4-glucanase from saline-alkaline lake soil microbial metagenomic DNA (2018), Int. J. Biol. Macromol., 118, 1035-1044 .
[Dos Santos 2018] Dos Santos, Y.Q.; de Veras, B.O.; de Franca, A.F.J.; Gorlach-Lira, K.; Velasques, J.; Migliolo, L.; Dos Santos, E.A. A new salt-tolerant thermostable cellulase from a marine Bacillus sp. strain (2018), J. Microbiol. Biotechnol., 28, 1078-1085 .
[Li 2018b] Li, W.; Ji, P.; Zhou, Q.; Hua, C.; Han, C. Insights into the synergistic biodegradation of waste papers using a combination of thermostable endoglucanase and cellobiohydrolase from Chaetomium thermophilum (2018), Mol. Biotechnol., 60, 49-54 .
[Li 2018c] Li, L.; Huang, C.; Zhao, F.; Deng, T.; Lin, Y.; Zheng, S.; Liang, S.; Han, S. Improved production and characterization of Volvariella volvacea endoglucanase 1 expressed in Pichia pastoris (2018), Protein Expr. Purif., 152, 107-113 .
[Schroeder 2018] Schroeder, C.; Burkhardt, C.; Busch, P.; Schirrmacher, G.; Claren, J.; Antranikian, G. Characterization of a theme C glycoside hydrolase family 9 endo-beta-glucanase from a biogas reactor metagenome (2018), Protein J., 37, 454-460 .
[Ma 2020] Ma, L.; Aizhan, R.; Wang, X.; Yi, Y.; Shan, Y.; Liu, B.; Zhou, Y.; Lue, X. Cloning and characterization of low-temperature adapted GH5-CBM3 endo-cellulase from Bacillus subtilis 1AJ3 and their application in the saccharification of switchgrass and coffee grounds (2020), AMB Express, 10, 42.